Caption: Toward better understanding of the mechanism of this hydroarylation reaction, the kinetic isotope effect studies were performed. The experiments on cyclization of 3, together with its protio analog 1b, and 5 revealed a substantial intermolecular (kH/kD=2.6) and intramolecular (kH/kD=3.5) kinetic isotope effect (). These data are in the range of the the isotope effects found in the Pd-catalyzed arylations proceeding via a C-H activation pathways. Based on these observations, we propose the following mechanism for this reaction (). According to the path a, upon the ortho-palladation of 1, the intermediate 8 is produced, which undergoes a migratory insertion to the triple bond to give a vinylpalladium species 9. Protiodepalladation of intermediate 9 produces fluerene 2 and regenerates the catalyst. Alternative pathway (path b) involves the formation of palladium hydride species 10, which upon carbopalladation of the triple bond produces intermediate 11. Consecutive reductive elimination gives the desired fluorenone 2. However, this pathway is considered to be less likely due to a substantial loss of the deuterium observed in the cyclization of 3. The Friedel-Crafts-type mechanism, which potentially could account for the cyclization of 1, was ruled out based on both the higher propensity of the electron-deficient biaryls in this hydroarylation reaction and the high values of the obtained kinetic isotope effects. The observed stereoselectivity of reaction also contradicts with the electrophilic mechanism. It should be mentioned that according to the literature reports,–, the Friedel-Crafts cyclization of biaryl 1 should proceed in trans-fashion, resulting in the formation of (Z)-fluorene (). However, the hydroarylation reaction, described herein, produces fluorenes with the alternative geometry of the double bond, thus strongly supporting the cis-cyclization pathway (, ).
Paper: Synthesis of Fluorenes via the Palladium-Catalyzed 5-Exo-dig Annulation of o-Alkynyl Biaryls. Natalia Chernyak, et al. Adv Synth Catal. ;351(7-8):1101-1114. PMC2760854, SF4
Pathway figure: Toward better understanding of the mechanism of this hydroarylation reaction, the kinetic isotope effect studies were performed
